Heme biosynthesis pathway and biochemical consequences of HMBS deficiency
Limited benefit of liver transplantation in a boy with biallelic severe deficiency of hydroxymethylbilane synthase and review of prior reported cases. Manuela Araque, et al. Mol Genet Metab Rep. 2026 Sep;48(NA). PMC13325977, F1

Overview of the heme biosynthesis pathway and biochemical consequences of HMBS deficiency. Schematic biosynthetic pathway highlighting the consequences of HMBS deficiency like in AIP. Impaired conversion of PBG to hydroxymethylbilane leads to the accumulation of the precursors, PBG and ALA. The accumulation of PBG can secondarily inhibit the enzyme, 5-aminolevulinic acid dehydratase [ALAD]. Figure adapted from Bonkovsky et al. with permission [25]
